Metronidazole
Bos taurus, Comparative Toxicogenomics Database, MeSH D008795

Metronidazole binds to protein:
- ALB (PMID 6332091)

Interactions in context:
- Urea inhibits the reaction [Metronidazole binds to ALB protein] (PMID 6332091)
